TM4SF1 (transmembrane 4 L six family member 1)
Signalling relations curated in SPIKE. Organism: Homo sapiens.

- Interacts with: HSPA8 (IP) [PMID 16169070]; DDR1 (IP) [PMID 16169070]; CCNH (Y2H) [PMID 16169070]; DNAJA1 (IP) [PMID 16169070]; TUBA4A (Y2H) [PMID 16169070, 17145710]